# TROY-NGR-LINGO1 complex

Organism: Homo sapiens
Source: CORUM
Cell line: COS-7 cells
Purification: coimmunoprecipitation
Reference: PMID 15694322

The authors additionally analyzed interactions between TAJ-NgR1 and TAJ-LINGO-1. The authors show that TAJ/TROY (an orphan receptor in the TNF family), broadly expressed in postnatal and adult neurons, binds to NgR1 and can replace p75 in the p75/NgR1/LINGO-1 complex to activate RhoA in the presence of myelin inhibitors.

Subunits (3):
- TNFRSF19 (TNF receptor superfamily member 19): Tumor necrosis factor receptor superfamily member 19
- RTN4R (reticulon 4 receptor): Reticulon-4 receptor
- LINGO1 (leucine rich repeat and Ig domain containing 1): Leucine-rich repeat and immunoglobulin-like domain-containing nogo receptor-interacting protein 1

Synonyms: TROY-NgR1-LINGO1 complex
Functions: neurogenesis; neuron projection development; generation of neurons
